# EPHA2
Organism: Homo sapiens
Modification: phosphorylation
Protein name: Ephrin type-A receptor 2

Substrates and sites (the sources may list a subunit or partner of the modifying enzyme):
- CLDN4: Tyr208 [KEA, PhosphoSite, REACH, SIGNOR, phosphoELM; PMID 16236711, 18036336]
- EPHA2: Ser570 [HPRD, KEA, PhosphoSite, phosphoELM; PMID 17192257, 18669648, 18691976]; Tyr575 [HPRD, PhosphoSite, phosphoELM]; Tyr588 [HPRD, PhosphoSite, REACH, SIGNOR, phosphoELM; PMID 18387945, 35124461]; Tyr594 [HPRD, PhosphoSite, SIGNOR, phosphoELM; PMID 18387945]; Tyr628 [HPRD, PhosphoSite]; Tyr694 [PhosphoSite]; Tyr735 [KEA, PhosphoSite, SIGNOR; PMID 18387945]; Tyr772 [HPRD, PhosphoSite, REACH, SIGNOR, phosphoELM; PMID 18387945, 33328764]; Ser897 [HPRD, KEA, PhosphoSite, REACH, Sparser, phosphoELM; PMID 17192257, 18578522, 18669648, 18691976, 19415658, 19651622, 20058876, 20068231, 26158630, 29802988]; Thr898 [HPRD, KEA, PhosphoSite, phosphoELM; PMID 17192257, 18578522, 18669648, 18691976]; Ser899 [HPRD, KEA, PhosphoSite, phosphoELM; PMID 17192257, 18578522, 18669648, 18691976, 19651622]; Ser901 [HPRD, KEA, PhosphoSite, phosphoELM; PMID 17192257, 18578522, 18669648, 18691976, 19415658, 19651622, 20058876]; Tyr921 [HPRD, PhosphoSite, phosphoELM]; Tyr960 [HPRD, PhosphoSite]
- YES1: Tyr426 [PhosphoSite, REACH, SIGNOR, Sparser; PMID 33941853]